NDUFB1: pathway-derived functional interactions
Reactome functional interaction network. Organism: Homo sapiens.

- NDUFB1 is acted on by [activation] COQ10A, COQ10B, DMAC1, DMAC2, LYRM2, NDUFAF8, PYURF.
- NDUFB1 is functionally linked, without direction, to [same complex, shared input] ACAD9, COA1, ECSIT, MT-ND1, MT-ND2, MT-ND3, MT-ND4, MT-ND5, MT-ND6, NDUFA12, NDUFA9, NDUFAF1, NDUFAF2, NDUFAF3, NDUFAF4, NDUFAF5, NDUFAF6, NDUFAF7, NDUFB6, NDUFS1, NDUFS2, NDUFS3, NDUFS4, NDUFS5, NDUFS6, NDUFS7, NDUFS8, NDUFV1, NDUFV2, NDUFV3, TIMMDC1, TMEM126B, TMEM186.
- NDUFB1 is functionally linked, without direction, to [same complex] NDUFA1, NDUFA10, NDUFA11, NDUFA13, NDUFA2, NDUFA3, NDUFA5, NDUFA6, NDUFA7, NDUFA8, NDUFAB1, NDUFB10, NDUFB11, NDUFB2, NDUFB3, NDUFB4, NDUFB5, NDUFB7, NDUFB8, NDUFB9, NDUFC1, NDUFC2.